One subsystem of iCstr1115FB23 (BioModels MODEL2304270002), a genome-scale metabolic model of Corynebacterium striatum: 1 reaction.

1. 3-hydroxyadipyl-CoA dehydrogenase (NAD+), EC 1.1.1.157, 1.1.1.35
   (3S)-3-Hydroxyadipyl-CoA + NAD+ <-> H+ + NADH + 3-Oxoadipyl-CoA  (default)
   Rhea 34851, 34852; KEGG R06941; MetaNetX MNXR100555

Subsystem: Caprolactam degradation